# prenyl-diphosphate:hapalindole U prenyltransferase (ambiguine H-forming)
KEGG reaction R13304

[Equation]
Dimethylallyl diphosphate + Hapalindole U <=> Ambiguine H + Diphosphate

[Compounds]
  Diphosphate (C00013, H4P2O7)
  Dimethylallyl diphosphate (C00235, C5H12O7P2)
  Hapalindole U (C21973, C21H24N2)
  Ambiguine H (C22905)

[Enzymes]
  hapalindole G dimethylallyltransferase (EC 2.5.1.159)
